Malonyl-CoA biosynthesis in Synechococcus sp. (strain JA-2-3B'a(2-13)) (Cyanobacteria bacterium Yellowstone B-Prime)

Class: Lipid metabolism

Sub-pathway: malonyl-CoA from acetyl-CoA
Step 1 of 1: Acetyl-coenzyme A carboxylase carboxyl transferase subunit beta, gene accD (CYB_2665), UniProt Q2JIG8, EC 2.1.3.15
  N(6)-carboxybiotinyl-L-lysyl-[protein] + acetyl-CoA = N(6)-biotinyl-L-lysyl-[protein] + malonyl-CoA [RHEA:54728]
  Cofactors: Zn(2+)
  Location: Cytoplasm
  Function: Component of the acetyl coenzyme A carboxylase (ACC) complex. Biotin carboxylase (BC) catalyzes the carboxylation of biotin on its carrier protein (BCCP) and then the CO(2) group is transferred by the transcarboxylase to acetyl-CoA to form malonyl-CoA.
  Evidence for the pathway: by sequence model
